Organism: Xanthobacter versatilis

Member: Cyclic pyranopterin monophosphate synthase, gene moaC (Xaut_4373), UniProt A7INK0, EC 4.6.1.17
  (8S)-3',8-cyclo-7,8-dihydroguanosine 5'-triphosphate = cyclic pyranopterin phosphate + diphosphate [RHEA:49580]
  Function: Catalyzes the conversion of (8S)-3',8-cyclo-7,8-dihydroguanosine 5'-triphosphate to cyclic pyranopterin monophosphate (cPMP).
  Evidence for the pathway: by sequence model

Pathway: molybdopterin biosynthesis (cofactor biosynthesis) in Xanthobacter versatilis.
